Melibiitol (cpd03195) in ModelSEED biochemistry

formula C12H24O11, charge 0, mass 344.0; SMILES OC[C@H](O)[C@@H](O)[C@H](O)[C@H](O)CO[C@H]1O[C@H](CO)[C@H](O)[C@H](O)[C@H]1O; InChIKey SERLAGPUMNYUCK-GFRRCQKTSA-N

Synonyms: 6-O-alpha-D-Galactosyl-D-glucitol

KEGG C05399; BiGG melt

Consumed in:
- H2O + Melibiitol <=> Galactose + Sorbitol (rxn02093, EC 3.2.1.22)
- H2O + Melibiitol <=> Sorbitol + beta D-Galactose (rxn15379, EC 3.2.1.22)
- H2O + Melibiitol <=> Sorbitol + alpha-D-Galactose (rxn15380, EC 3.2.1.22)